Category: Opioid receptors
Organism: Homo sapiens
Source: GPCRdb, subfamily

Members (4):
1. OPRD1, OPRK1, OPRL1, OPRM1